Nuclear receptors
Bos taurus pathway, WikiPathways WP1068
This pathway was inferred from Homo sapiens pathway WP170 with a 100.0% conversion rate.
Classified as: transcription factor mediated signaling pathway

Nuclear receptors are a class of proteins found within the interior of cells that are responsible for sensing the presence of steroid and thyroid hormones and certain other molecules. In response, these receptors work in concert with other proteins to regulate the expression of specific genes thereby controlling the development, homeostasis, and metabolism of the organism. Nuclear receptors have the ability to directly bind to DNA and regulate the expression of adjacent genes, hence these receptors are classified as transcription factors. The regulation of gene expression by nuclear receptors only happens when a liganda molecule which affects the receptor's behavioris present. More specifically, ligand binding to a nuclear receptor results in a conformational change in the receptor which in turn activates the receptor resulting in up-regulation of gene expression. A unique property of nuclear receptors which differentiate them from other classes of receptors is their ability to directly interact with and control the expression of genomic DNA. Consequently nuclear receptors play key roles in both embryonic development and adult homeostasis.
Source: Wikipedia

Interactions:
- retinoic acid binds (RARB, RARG, RARA)
- Oxysterols binds (NR1H2, NR1H3)
- d3 vitamins binds (VDR, NR1I2, NR1I3)
- progesterone binds PGR
- estrogen binds (ESR2, ESR1)

Also drawn, without a connecting line: (RXRB, RXRG, RXRA); (PPARD, PPARG, PPARA); (NR2F2, NR2F1, NR2F6); (THRB, THRA); (NR4A2, NR4A1); (NR5A2, NR5A1); (RORC, RORA, ROR1); (ESRRA, ESRRB); NR1D2; NR0B1; HNF4A; NR2C2; NR2E1; GR-A (NR3C1); AR

Genes and proteins (38): RXRB, ESRRA, RARB, NR3C1, NR5A2, NR2C2, RARG, NR4A2, AR, PGR, NR2E1, NR2F2, VDR, NR5A1, THRB, NR1D2, THRA, RORC, RXRG, RORA, PPARD, NR2F1, PPARG, ROR1, NR0B1, NR4A1, RXRA, ESR2, NR1H2, NR1H3, RARA, ESR1, NR1I2, NR2F6, PPARA, HNF4A, ESRRB, NR1I3

Metabolites: retinoic acid (CHEBI:26536), estrogen (CHEBI:50114), Oxysterols (CHEBI:53030), progesterone (CHEBI:17026), d3 vitamins (CHEBI:73558)

Diagram labels: NR0 SUPERFAMILY; NR1 SUPERFAMILY; Thyroid Receptor; Retinoic Acid Receptor; Orphan Receptor; Peroxisome Proliferator Activated Receptor; Orphan Nuclear Receptor; Nuclear Receptor ROR; Oxysterols Receptor; Vitamin D3 Receptor; NR2 SUPERFAMILY; Hepatocyte Nuclear Factor; Retinoic Acid Receptor RXR; Coup Transcription Factor; Nuclear receptor TLX; NR3 SUPERFAMILY; NR5 SUPERFAMILY; NR4 SUPERFAMILY; Steroidogenic Receptor; Glucocorticoid Receptor; Estrogen Receptor; Steroid Hormone Receptor; Progesterone Receptor; Androgen Receptor
References:
- Nagy L et al. (2006) Twenty years of nuclear receptors: Conference on Nuclear Receptors: from Chromatin to Disease. EMBO Rep. PMID 16729019